Kinetic measurements of one enzymatic reaction
Homo sapiens: formaldehyde dismutase (EC 1.2.98.1).
  forward direction; rate law Michaelis-Menten; recombinant; pH 7.5, 37 °C; Km(Butanal) 0.0021 M, concentration(unknown compound) 0.25 mg/ml, concentration(Butanal) 0.00032 to 0.022 M, kcat/Km(Butanal) 600 M^-1 s^-1, kcat 1.25 s^-1
Homo sapiens: formaldehyde dismutase (EC 1.2.98.1), ADH1C (P00326). Source: Aldehyde dismutase activity of human liver alcohol dehydrogenase (PMID 8843167).
  forward direction; tissue liver; rate law Michaelis-Menten; recombinant; pH 7.5, 37 °C; concentration(Butanal) 0.00032 to 0.022 M, kcat/Km(Butanal) 1.833e+04 M^-1 s^-1, kcat 21.67 s^-1, Km(Butanal) 0.0012 M, concentration(unknown compound) 0.25 mg/ml
Homo sapiens: formaldehyde dismutase (EC 1.2.98.1), ADH4 (P08319). Source: Aldehyde dismutase activity of human liver alcohol dehydrogenase (PMID 8843167).
  forward direction; tissue liver; rate law Michaelis-Menten; recombinant; pH 7.5, 37 °C; concentration(Butanal) 0.00032 to 0.022 M, kcat/Km(Butanal) 83.33 M^-1 s^-1, Km(Butanal) 0.013 M, kcat 1 s^-1, concentration(unknown compound) 0.25 mg/ml

Reaction: 2 Butanal <-> Butanoate + 1-Butanol (SABIO-RK)
MetaNetX Reaction: MNXR133370